Neurotoxicity Linked to Dysfunctional Metal Ion Homeostasis and Xenobiotic Metal Exposure: Redox Signaling and Oxidative Stress
Neurotoxicity Linked to Dysfunctional Metal Ion Homeostasis and Xenobiotic Metal Exposure: Redox Signaling and Oxidative Stress. Carla Garza-Lombó, et al. Antioxid Redox Signal. 2018 Jun 20;28(18):1669-1703. PMC5962337, FIG. 7.

iAs biochemistry, redox signaling, and neurotoxicity. (a) iAsIII species prevail in anaerobic conditions, while aerobic environments contain iAsV species. iAsIII enters cells through AQP9/7 and GLUT, while iAsV uses phosphate transporters. Three mechanisms for iAs methylation have been proposed. (b) Oxidative methylation refers to the progressive reduction of AsV to AsIII metabolites by the Trx/TR system and the oxidative methylation of AsIII species by AS3MT. (c) The GSH conjugation pathway is based on the formation of As(GS)3 by the GSTs. As(GS)3 is subsequently methylated by AS3MT. (d) The protein thiol conjugation mechanism suggests that instead of As(GS)3, iAsIII binds to protein thiols and is methylated while still being conjugated to proteins. iAsIII methylation is likely to alter epigenetic signatures by alterations in AdoMet, a cosubstrate required for methyl group transfer. (e) Methylated metabolites and GSH/protein complexes are highly reactive and are exported through the MRPs. (f) DMA(GS) can form DMAH and react with O2 to form DMAH• and DMAOO•. DMAIII also reacts with O2 and forms DMAOOH. These reactive species lead to lipid peroxidation and protein carbonylation (oxidative stress). (g) AsV can replace phosphate in several metabolic pathways (arsenylation) where the end product is reduced AsIII. AsV binds ADP via ATP-synthase and uncouples oxidative phosphorylation and ATP formation in the mitochondria. AsV is also arsenylated by GAPDH to generate iAsV-3-P-glycerate from G3P. (h) iAsIII toxicity generates ER stress likely via thiol depletion and alterations in redox balance. (i) AsIII binds to thiol containing molecules (coenzyme A, DLA, GSH) and protein thiols inactivating enzymatic function. (j) iAsIII toxicity is counteracted by Nrf2 and MTF1 that mediate the transcriptional-dependent induction of antioxidant systems and MTs. AdoMet, S-adenosylmethionine; AQP, aqua(glycerol)porin; AS3MT, arsenite methyltransferase; AsIII, arsenite +3; As(SG)3, arsenic triglutathione; AsV, arsenate +5; DLA, dihydrolipoamide; DMA(GS), dimethylarsinic GSH; DMAH, dimethylarsine; DMAH•, DMAH radical; DMAIII, dimethylarsinous acid; DMAOO•, dimethylarsine peroxyl radical; DMAOOH, dimethylated arsenic peroxide; G3P, glyceraldehyde 3-phosphate; GAPDH, glyceraldehyde 3-phosphate dehydrogenase; GLUT, glucose transporters; GSTs, glutathione-S transferases; iAs, inorganic As; iAsV-3-P-glycerate, 1-arsenato-3-phospho-D-glycerate; MRPs, multidrug resistance proteins; MTF1, metal-responsive transcription factor-1; Nrf2, nuclear factor erythroid-2-related factor 2; O2, molecular oxygen; Trx, thioredoxin.

Candidate Homo sapiens genes, from OCR of the figure and alias matching: AQP9, AQP7, AS3MT, GAPDH, MTF1
